A human disease entry

Genes
  IGSF1 (immunoglobulin superfamily member 1)

Name of this disease: Central hypothyroidism and testicular enlargement
KEGG disease H02034
Category: Endocrine and metabolic disease

Central hypothyroidism and testicular enlargement is a novel X-linked disorder in which loss-of-function mutations in IGSF1 are observed. It causes central hypothyroidism, testicular enlargement, and variable prolactin and growth hormone deficiency.

Classification
  Human diseases in ICD-11 classification > 05 Endocrine, nutritional or metabolic diseases > Endocrine diseases > Disorders of the pituitary hormone system > 5A61  Hypofunction or certain other specified disorders of pituitary gland

Cross-references
  ICD-11: 5A61.41
  MeSH: D003409
  OMIM: 300888

References
  Sun Y et al. Loss-of-function mutations in IGSF1 cause an X-linked syndrome of central hypothyroidism and testicular enlargement. Nat Genet 44:1375-81 (2012) doi:10.1038/ng.2453
